MNXR105697: Y+LAT2 Utilized transport

Reaction: L-leucine (MNXM1106761) [side 1] + Na(+) (MNXM27) [side 2] + L-phenylalanine (MNXM741664) [side 2] = L-leucine (MNXM1106761) [side 2] + Na(+) (MNXM27) [side 1] + L-phenylalanine (MNXM741664) [side 1]
Mass and charge balanced. Transport between compartments.

The same reaction in each source database:
- BiGG r1770 (Y+LAT2 Utilized transport): Sodium [cytosol] + L-Phenylalanine [cytosol] + L-Leucine [extracellular] = L-Leucine [cytosol] + Sodium [extracellular] + L-Phenylalanine [extracellular]
- VMH r1770: Sodium [extracellular] + L-leucine [cytosol] + L-phenylalanine [extracellular] => Sodium [cytosol] + L-leucine [extracellular] + L-phenylalanine [cytosol]
